DIA4 (SGD:S000001053)
Organism: Saccharomyces cerevisiae S288C
Type: Gene Ontology causal activity model

Annotated activities:
- DIA4 has no recorded biological process [GO_REF:0000015]
- DIA4 has serine-tRNA ligase activity [PMID 11747308]
Other statements:
- DIA4 (located in cytoplasm) [PMID 14562095]
- DIA4 (located in mitochondrion) [PMID 11747308]
- DIA4 (located in mitochondrion) [PMID 24769239]